Synechococcus elongatus PCC 7942: enzymatic reactions outside pathways, EC 3.5

Source: SynelCyc

Reactions:
- H2O + N8-acetylspermidine <=> spermidine + acetate (EC 3.5.1.48; ACETYLSPERMIDINE-DEACETYLASE-RXN)
   enzyme: acetylpolyamine aminohydrolase, encoded by bcp (SYNPCC7942_2124)
- a peptidoglycan + H2O => ditrans,octacis-undecaprenyldiphospho-N-acetyl-(N-acetylglucosaminyl)muramate + a peptidoglycan pentapeptide (EC 3.5.1.28, 3.4.24.32; 3.4.24.32-RXN)
   enzyme: N-acetylmuramoyl-L-alanine amidase, encoded by amiA2 (SYNPCC7942_2134), amiA3 (SYNPCC7942_2360), amiA1 (SYNPCC7942_0714), ampD2 (SYNPCC7942_2337)
   enzyme: N-acetylmuramyl-L-alanine amidase, encoded by ampD1 (SYNPCC7942_1585)
- 4-guanidinobutyramide + H2O <=> ammonium + 4-guanidinobutanoate (EC 3.5.1.4; GUANIDINOBUTANAMIDE-NH3-RXN)
   enzyme: probable amidase, encoded by SYNPCC7942_1548
- H2O + a monocarboxylic acid amide <=> a monocarboxylate + ammonium (EC 3.5.1.4; AMIDASE-RXN)
   enzyme: probable amidase, encoded by SYNPCC7942_1548
- acrylamide + H2O <=> ammonium + acrylate (EC 3.5.1.4; R311-RXN)
   enzyme: probable amidase, encoded by SYNPCC7942_1548
- H2O + N-acetyl-D-galactosamine 6-phosphate <=> D-galactosamine 6-phosphate + acetate (EC 3.5.1.25; 3.5.1.80-RXN)
   enzyme: N-acetylglucosamine-6-phosphate deacetylase, encoded by nagA (SYNPCC7942_0440)
- a mercapturate + H2O <=> an L-cysteine-S-conjugate + acetate (EC 3.5.1.14, 3.5.1.114; RXN-13684)
   enzyme: N-acyl-L-amino acid amidohydrolase, encoded by ama (SYNPCC7942_1970)
- H+ + H2O + 2'-deoxycytidine <=> 2'-deoxyuridine + ammonium (EC 3.5.4.5; CYTIDEAM-RXN)
   enzyme: putative cytidine and deoxycytidylate deaminase, encoded by SYNPCC7942_1856
- H2O + a β-lactam <=> a substituted β-amino acid (EC 3.5.2.6; BETA-LACTAMASE-RXN)
   enzyme: beta-lactamase, encoded by ampC (SYNPCC7942_1603); located in membrane
- H+ + H2O + guanine <=> ammonium + xanthine (EC 3.5.4.3; GUANINE-DEAMINASE-RXN)
   enzyme: guanine deaminase, encoded by SYNPCC7942_0120; evidence: computational
- propionamide + H2O <=> propanoate + ammonium (EC 3.5.1.4; RXN-14727)
   enzyme: probable amidase, encoded by SYNPCC7942_1548
- H+ + 5-fluorocytosine + H2O <=> 5-fluorouracil + ammonium (EC 3.5.4.1; RXN-14129)
   enzyme: cytosine deaminase, encoded by codA (SYNPCC7942_0568)
- H2O + N-formyl-L-methionine => L-methionine + formate (EC 3.5.1.31; FORMYLMETHIONINE-DEFORMYLASE-RXN)
   enzyme: Formylmethionine deformylase, encoded by def (SYNPCC7942_1340)
- H2O + creatinine <=> creatine (EC 3.5.2.10; CREATININASE-RXN)
   enzyme: creatinine amidohydrolase, encoded by camH (SYNPCC7942_1592)
- indole-3-acetamide + H2O <=> indole-3-acetate + ammonium (EC 3.5.1.4; RXNN-404)
   enzyme: probable amidase, encoded by SYNPCC7942_1548
- an N-acylated aliphatic-L-amino acid + H2O <=> a carboxylate + an aliphatic L-amino acid (EC 3.5.1.14; AMINOACYLASE-RXN)
   enzyme: Peptidase M20D, amidohydrolase, encoded by SYNPCC7942_0256, SYNPCC7942_1971
   enzyme: N-acyl-L-amino acid amidohydrolase, encoded by ama (SYNPCC7942_1970)
- indole-3-acetonitrile + 2 H2O <=> ammonium + indole-3-acetate (EC 3.5.5.1; RXN-1404)
   enzyme: nitrilase-like, encoded by SYNPCC7942_2358
   enzyme: Nitrilase, encoded by SYNPCC7942_0839
- a [protein] N-terminal-formyl-L-methionine + H2O <=> an N-terminal L-methionyl-[protein] + formate (EC 3.5.1.88; 3.5.1.88-RXN)
   enzyme: Peptide deformylase, encoded by def (SYNPCC7942_1340)
- 5-methylcytosine + H2O + H+ <=> thymine + ammonium (EC 3.5.4.1; RXN-14197)
   enzyme: cytosine deaminase, encoded by codA (SYNPCC7942_0568)
- acetamide + H2O <=> acetate + ammonium (EC 3.5.1.4; RXN-14728)
   enzyme: probable amidase, encoded by SYNPCC7942_1548
- H2O + N-acetylputrescine <=> putrescine + acetate (EC 3.5.1.62; ACETYLPUTRESCINE-DEACETYLASE-RXN)
   enzyme: acetylpolyamine aminohydrolase, encoded by bcp (SYNPCC7942_2124)
- H+ + CTP + H2O <=> UTP + ammonium (EC 3.5.4.13; RXN-14118)
   enzyme: Deoxycytidine triphosphate deaminase, encoded by dcd1 (SYNPCC7942_0717), dcd2 (SYNPCC7942_1900)
- N-acetylmuramoyl-L-alaninate + H2O <=> N-acetyl-D-muramate + L-alanine (EC 3.5.1.28; RXN-14267)
   enzyme: N-acetylmuramoyl-L-alanine amidase, encoded by amiA2 (SYNPCC7942_2134), amiA1 (SYNPCC7942_0714), amiA3 (SYNPCC7942_2360)
   enzyme: N-acetylmuramoyl-L-alanine amidase, family 2, encoded by ampD1 (SYNPCC7942_1585), ampD2 (SYNPCC7942_2337)
- 5-oxo-L-proline + 2 H2O + ATP <=> H+ + L-glutamate + phosphate + ADP (EC 3.5.2.9; 5-OXOPROLINASE-ATP-HYDROLYSING-RXN)
   enzyme: 5-oxoprolinase (ATP-hydrolyzing), encoded by oplA (SYNPCC7942_2390)
- a nitrile + 2 H2O <=> a carboxylate + ammonium (EC 3.5.5.1; 3.5.5.1-RXN)
   enzyme: Nitrilase, encoded by SYNPCC7942_0839
